Immune Modulation as a Key Mechanism for the Protective Effects of Remote Ischemic Conditioning After Stroke
Immune Modulation as a Key Mechanism for the Protective Effects of Remote Ischemic Conditioning After Stroke. Sima Abbasi-Habashi, et al. Front Neurol. 2021;12:746486. PMC8695500, F2

Schematic diagram of the potential signaling pathways involved in neuroprotective effects of remote ischemic conditioning (RIC). The reperfusion injury salvage kinase (RISK) pathway and its major pro-survival kinases, including PI3-K, phosphatidylinositol 3-kinase; PDK, phosphoinositide-dependent protein kinase; AKT/PKB, protein kinase B. The survivor activating factor enhancement (SAFE) pathway and its major signaling components, including STAT, signal transducer and activator of transcription, JAK, Janus kinase. The Ras/Raf/Mitogen-activated protein kinase/ERK kinase (MEK)/extracellular-signal-regulated kinase (ERK) cascade is activated through ligand binding to surface receptor. MAPK signal transduction results in activation of mitogen and stress activated kinase 1 (MSK1) and pp90 ribosomal S6 kinase (RSK), thereby leading to inactivation of the pro-apoptotic protein Bad and up-regulation of anti-apoptotic proteins of the Bcl-2 family. There is also an interplay between MAPK and RISK pathways that together with SAFE pathway converge on the mitochondrial permeability transition pore (mPTP) and prevent its opening and the consequent release of cytochrome C (Cyto C) and reactive oxygen species (ROS) into the cytosol. Under stress (Ischemia/hypoxia) conditions and low energy levels (↑AMP:ATP), the cell energy sensor adenosine monophosphate-activated protein kinase (AMPK) gets phosphorylated and activated by its upstream serine/threonine kinase 11 (STK11) and enhances the translocation of glucose transporter GLUT4 to cell membrane. AMPK-dependent autophagy contributes to functional recovery and neuroprotection. Autophagy is also regulated by the mammalian target of rapamycin (mTOR) complex-1. TNF-α, tumor necrosis factors-alpha; TNFR2, tumor necrosis factors receptor type-2; RTK, receptor tyrosine kinase; mitoKATP, mitochondrial ATP-sensitive potassium channel; GSK3β, glycogen synthase kinase 3 β; GPCR, G protein-coupled receptor; P70S6K, p70 ribosomal S6 protein kinase; PKA, protein kinase A; PKC, protein kinase C; PKG, protein kinase G; cGMP, cyclic guanosine monophosphate; NO, nitric oxide; Ulk, autophagy-initiating kinase; TSC, tuberous sclerosis complex; Rheb GTPase, direct mTORC1 activator; AP-1, activator protein-1; JNK, c-Jun N-terminal kinase; NF-κB, nuclear factor kappa B; TLR-4, toll-like receptor-4.

Text mining of the figure suggests these Homo sapiens genes: CXCL12, TSC2, TSC1, CXCR4, ULK1, GSK3B, STK11, BAD, BAX, IK, TH, CD14
Text mining of the figure suggests these Mus musculus genes: Cxcl12, gri, Tsc2, Tsc1, amd, Ulk1, Gsk3b, Stk11, Bad, Bax, Ik, Th, Cd14, Tlr4
